cd63 (ZFIN:ZDB-GENE-030131-180)
Organism: Danio rerio
Type: Gene Ontology causal activity model

Annotated activities:
- cd63 acts causally upstream of or within hatching [mutant phenotype: PMID 21625559]